GUK1 (Homo sapiens): relations recorded in Recon X
Pathway Commons derived these pairs by rule from the database's reactions. Any PMIDs belong to those reactions, and may not test the pair.

GUK1 catalyses a step that follows the step catalysed by AK1; AK5 [PMID 9434148]; AK7; AKR1A1 [PMID 12009299, 12669231]; AKR1B1 [PMID 12009299, 12669231]; ALDH1A3 [PMID 11078702]; ALDH3A1 [PMID 11078702]; ALDH3B1 [PMID 11078702]; ALDH3B2 [PMID 11078702]; ATP6V0A1 [PMID 177353, 211390, 6248551, 8663313, 10224039, 12628346 and 1 more]; ATP6V0A2 [PMID 177353, 211390, 6248551, 8663313, 10224039, 12628346 and 1 more]; ATP6V0A4 [PMID 177353, 211390, 6248551, 8663313, 10224039, 12628346 and 1 more]; ATP6V0B [PMID 177353, 211390, 6248551, 8663313, 10224039, 12628346 and 1 more]; ATP6V0C [PMID 177353, 211390, 6248551, 8663313, 10224039, 12628346 and 1 more]; ATP6V0D1 [PMID 177353, 211390, 6248551, 8663313, 10224039, 12628346 and 1 more]; ATP6V0D2 [PMID 177353, 211390, 6248551, 8663313, 10224039, 12628346 and 1 more]; ATP6V0E1 [PMID 177353, 211390, 6248551, 8663313, 10224039, 12628346 and 1 more]; ATP6V1A [PMID 177353, 211390, 6248551, 8663313, 10224039, 12628346 and 1 more]; ATP6V1B1 [PMID 177353, 211390, 6248551, 8663313, 10224039, 12628346 and 1 more]; ATP6V1B2 [PMID 177353, 211390, 6248551, 8663313, 10224039, 12628346 and 1 more]; ATP6V1C1 [PMID 177353, 211390, 6248551, 8663313, 10224039, 12628346 and 1 more]; ATP6V1C2 [PMID 177353, 211390, 6248551, 8663313, 10224039, 12628346 and 1 more]; ATP6V1D [PMID 177353, 211390, 6248551, 8663313, 10224039, 12628346 and 1 more]; ATP6V1E1 [PMID 177353, 211390, 6248551, 8663313, 10224039, 12628346 and 1 more]; ATP6V1E2 [PMID 177353, 211390, 6248551, 8663313, 10224039, 12628346 and 1 more].
GUK1 catalyses a step that follows the step catalysed by ATP6V1F [PMID 177353, 211390, 6248551, 8663313, 10224039, 12628346 and 1 more]; ATP6V1G1 [PMID 177353, 211390, 6248551, 8663313, 10224039, 12628346 and 1 more]; ATP6V1G2 [PMID 177353, 211390, 6248551, 8663313, 10224039, 12628346 and 1 more]; ATP6V1G3 [PMID 177353, 211390, 6248551, 8663313, 10224039, 12628346 and 1 more]; ATP6V1H [PMID 177353, 211390, 6248551, 8663313, 10224039, 12628346 and 1 more]; CHKB [PMID 15748706]; CMPK1 [PMID 10462544, 11912132]; CPT1A [PMID 15748706]; CPT1B [PMID 15748706]; CPT1C [PMID 15748706]; CPT2 [PMID 15748706]; GMPS [PMID 197968, 211390, 8089153, 8663313, 17277075, 23816837]; GNE [PMID 4310599, 11278832]; HPRT1 [PMID 3008106, 6853490, 8663313, 9132023]; NADK [PMID 177353, 211390, 6248551, 8663313, 11594753]; NME1; NME2; NME3; NME6; PDE10A [PMID 8663313, 8786098, 8884271, 9210593, 9419816, 9624146 and 11 more]; PDE11A [PMID 8663313, 8786098, 8884271, 9210593, 9419816, 9624146 and 11 more]; PDE1B [PMID 8786098, 8884271, 9210593, 9419816, 9624146, 9716380 and 10 more]; PDE1C [PMID 8786098, 8884271, 9210593, 9419816, 9624146, 9716380 and 10 more]; PDE3A [PMID 8786098, 8884271, 9210593, 9419816, 9624146, 9716380 and 10 more]; PDE5A [PMID 8786098, 8884271, 9210593, 9419816, 9624146, 9716380 and 10 more].
GUK1 catalyses a step that follows the step catalysed by PDE6A [PMID 8663313, 8786098, 8884271, 9210593, 9419816, 9624146 and 11 more]; PDE6B [PMID 8786098, 8884271, 9210593, 9419816, 9624146, 9716380 and 10 more]; PDE6C [PMID 8663313, 8786098, 8884271, 9210593, 9419816, 9624146 and 11 more]; PDE6D [PMID 8786098, 8884271, 9210593, 9419816, 9624146, 9716380 and 10 more]; PDE6G [PMID 8786098, 8884271, 9210593, 9419816, 9624146, 9716380 and 10 more]; PDE6H [PMID 8786098, 8884271, 9210593, 9419816, 9624146, 9716380 and 10 more]; RRM1 [PMID 14729598]; RRM2 [PMID 14729598]; SGPL1 [PMID 1459, 8132483, 14598172, 18406340]; SLC25A19 [PMID 11226231]; TCIRG1 [PMID 177353, 211390, 6248551, 8663313, 10224039, 12628346 and 1 more].
GUK1 catalyses a step that precedes the step catalysed by AK1; AK5 [PMID 9434148]; AK7; AKR1A1 [PMID 12009299, 12669231]; AKR1B1 [PMID 12009299, 12669231]; ALDH1A3 [PMID 11078702]; ALDH3A1 [PMID 11078702]; ALDH3B1 [PMID 11078702]; ALDH3B2 [PMID 11078702]; CMPK1 [PMID 10462544, 11912132]; GMPR [PMID 8188226, 12009299]; GMPR2 [PMID 8188226, 12009299]; NME1 [PMID 197968, 211390, 8663313, 9924799, 17277075, 20216118]; NME1-NME2; NME2 [PMID 197968, 211390, 8663313, 9924799, 17277075, 20216118]; NME3 [PMID 8663313]; NME4 [PMID 8663313, 9098850]; NME5 [PMID 8663313]; NME6 [PMID 8663313]; NME7 [PMID 8663313]; NT5C [PMID 10899995]; NT5C2 [PMID 8450671, 10899995]; PKLR [PMID 3126495, 8663313]; PKM [PMID 1854723, 8663313]; RRM1 [PMID 8663313, 14729598, 16376858].
GUK1 catalyses a step that precedes the step catalysed by RRM2 [PMID 8663313, 14729598, 16376858]; SGPL1 [PMID 1459, 8132483, 14598172, 18406340]; SLC25A19 [PMID 11226231]; SLC25A4 [PMID 14598172]; TMEM54.
GUK1 controls consumption of 2'-deoxyguanosine 5'-monophosphate(2-) [PMID 8663313]; ADP; GDP(3-); dGDP(3-) [PMID 177353, 211390, 6248551, 8663313]; guanosine 5'-monophosphate(2-) [PMID 8663313].
GUK1 controls production of 2'-deoxyguanosine 5'-monophosphate(2-) [PMID 177353, 211390, 6248551, 8663313]; ADP; GDP(3-) [PMID 8663313]; dGDP(3-) [PMID 8663313]; guanosine 5'-monophosphate(2-) [PMID 177353, 211390, 6248551, 8663313].